Pathway figure: Not Only Immune Escape—The Confusing Role of the TRP Metabolic Pathway in Carcinogenesis
Paper: Not Only Immune Escape—The Confusing Role of the TRP Metabolic Pathway in Carcinogenesis. Iwona Kwiatkowska, et al. Cancers (Basel). 2021 Jun;13(11):2667. PMC8198784, F6
Candidate Homo sapiens genes, from OCR of the figure and alias matching: CRK, MAPK14, MAPK1, AIMP2, GRAP2, AHSA1, POLDIP2, MAPK11, MAPK12, MAPK13, NELFCD, CASP1, CASP2, CASP4, CASP5, CASP6, CASP8, CASP9, CASP10, CASP12, CASP14, CASP3, CASP7, TLR2

Caption: Impact of 3-HAA on the tumor microenvironment. 3-HAA—3-hydroxyanthranilic acid; DCs—dendritic cells; IL-4, 13—interleukins 4, 13; p38—phosphorylates specific transcription factor; pJKN—c-Jun N-terminal kinase; T cell—lymphocyte TTh—helpers lymphocytes T.
